EC 1.1.1.147: 16alpha-hydroxysteroid dehydrogenase

Reaction catalysed:
- a 16alpha-hydroxysteroid + NADP(+) = a 16-oxosteroid + NADPH + H(+)
- a 16alpha-hydroxysteroid + NAD(+) = a 16-oxosteroid + NADH + H(+)
Class: Oxidoreductases (EC 1.-.-.-) > Acting on the CH-OH group of donors (EC 1.1.-.-) > With NAD(+) or NADP(+) as acceptor (EC 1.1.1.-)
Rhea reactions: a 16alpha-hydroxysteroid + NADP(+) = a 16-oxosteroid + NADPH + H(+) (RHEA:19857); a 16alpha-hydroxysteroid + NAD(+) = a 16-oxosteroid + NADH + H(+) (RHEA:19861)
